Pathway figure: Contrast effects of autophagy in the treatment of bladder cancer
Paper: Contrast effects of autophagy in the treatment of bladder cancer. Ece Konac, et al. Exp Biol Med (Maywood). 2021 Feb;246(3):354-367. PMC7876650, F2
Automatic matches of the figure's words to Homo sapiens gene names (unchecked): ULK1, ULK2, ATG13, ATG101, ZKSCAN3, TFEB, RHEB, TSC2, TSC1

Caption: Schematic depiction of major regulatory signaling pathways of autophagy. (a) Possible role of AMPK–mTOR–ULK1/2 signaling cascade. Mammalian target of rapamycin (mTOR) activation is controlled by the tuberous sclerosis complex 1/2 (TSC1/2) and ras homolog enriched in brain (Rheb). Under conditions of low-energy (high AMP/ATP ratio), AMP-activated protein kinase (AMPK) phosphorylates and activates TSC1/2, thereby inhibiting mTORC1. Under glucose starvation, AMPK promotes autophagy by directly activating Unc-51-like autophagy-activating kinase 1/2 (ULK1/2) through phosphorylation. The two protein complexes AMPK and mTORC1 are known to oppositely regulate the autophagy inducing complex ULK1/2-Atg13-Atg101-FIP200. ULK1 directly phosphorylates beclin-1 and enhances pro-autophagic lipid kinase VPS34 to promote autophagy. (b) Amino acid signaling to mechanistic target of mTORC1. mTORC1 interacts with the Ragulator-Rag complex on the surface of the lysosome in response to amino acid levels in the cell. Under amino acid sufficiency, the v-ATPase-Ragulator complex is activated through a lysosomal mechanism, which in turn promotes the GTP-charging of RagA/B via a GEF function of the ragulator. Activated Rags then recruit mTORC1 to the lysosomal surface, where mTORC1 can be activated by Rheb which integrates amino acid signals with other upstream signals converging on the Rheb GTPase. (c) ZKSCAN3, a zinc finger family DNA-binding protein, and transcription factor EB (TFEB) regulate autophagy in opposite directions. The transcriptional repressor ZKSCAN3 downregulates autophagy-related gene expressions. The subcellular localization and activity of TFEB are regulated by mechanistic target of mTORC1-mediated phosphorylation. Under normal nutrient-rich conditions, TFEB is phosphorylated by mTORC1 on the lysosomal surface and is retained in the cytoplasm. During nutrient deprivation (starvation) or lysosomal stress (physical exercise), mTORC1 is inactivated and no longer able to phosphorylate TFEB. Dephosphorylated TFEB can freely translocate to the nucleus, where it activates the transcription of a network of genes that regulates the lysosomal/autophagic pathway. (A color version of this figure is available in the online journal.)
